Grab(Rab3il1) phosphorylated forms
GO-CAM causal activity model. Organism: Mus musculus.

Activities:
1. activity of PR:000050578 [PMID 28096466]
   is causally upstream of or within, positive effect (+) muscle cell differentiation [PMID 28096466]
2. activity of PR:000050579 [PMID 28096466]
   is causally upstream of or within, positive effect (+) not muscle cell differentiation [PMID 28096466]
3. activity of PR:000050578 [PMID 28096466]
   is causally upstream of or within, positive effect (+) interleukin-6 production [PMID 28096466]
4. activity of PR:000050579 [PMID 28096466]
   is causally upstream of or within, positive effect (+) not interleukin-6 production [PMID 28096466]